Pentose phosphate pathway in Helicobacter pylori (strain ATCC 700392 / 26695) (Campylobacter pylori)

Class: Carbohydrate degradation

Sub-pathway: D-glyceraldehyde 3-phosphate and beta-D-fructose 6-phosphate from D-ribose 5-phosphate and D-xylulose 5-phosphate (non-oxidative stage)
Step 2 of 3: Transaldolase, gene tal (HP_1495), UniProt P56108, EC 2.2.1.2
  D-sedoheptulose 7-phosphate + D-glyceraldehyde 3-phosphate = D-erythrose 4-phosphate + beta-D-fructose 6-phosphate [RHEA:17053]
  Location: Cytoplasm
  Function: Transaldolase involved in the non-oxidative phase in the pentose phosphate pathway. Catalyzes the reversible conversion of sedoheptulose-7-phosphate and D-glyceraldehyde 3-phosphate into erythrose-4-phosphate and beta-D-fructose 6-phosphate. Transaldolase is important for the balance of metabolites in the pentose-phosphate pathway.
  Evidence for the pathway: by sequence model

Sub-pathway: D-ribulose 5-phosphate from D-glucose 6-phosphate (oxidative stage)
Step 1 of 3: Glucose-6-phosphate 1-dehydrogenase, gene zwf (HP_1101), UniProt P56110, EC 1.1.1.49
  D-glucose 6-phosphate + NADP(+) = 6-phospho-D-glucono-1,5-lactone + NADPH + H(+) [RHEA:15841]
  Evidence for the pathway: by sequence model
Step 2 of 3: 6-phosphogluconolactonase, gene pgl (HP_1102), UniProt O25730, EC 3.1.1.31
  6-phospho-D-glucono-1,5-lactone + H2O = 6-phospho-D-gluconate + H(+) [RHEA:12556]
